Gene regulatory networks analysis of muscle-invasive bladder cancer subtypes using differential graphical model
Gene regulatory networks analysis of muscle-invasive bladder cancer subtypes using differential graphical model. Yongqing Zhang, et al. BMC Genomics. 2021;22(Suppl 1):863. PMC8638098, F5

Differential networks on Cytokine-cytokine receptor interaction between Luminal and Neuronal. The node represents the gene on the pathway, and the edge is the regulatory differences between the two subtypes

Automatic matches of the figure's words to Homo sapiens gene names (unchecked): CXCR3, LTB, CCR1, TNFSF9, TGFB3, CCL5, TGFBR2, INHBC, CXCL10, IL17RC, IL7R, THPO, BMPR2, INHBE, IL10, BMP8B, EPO, TNFRSF10C, CXCR6, GDF6, BMP5, CCR10, IFNA1, IFNB1, IL13RA2, GH2, IL17C, CCL15, BMP3, CSF3, LTA, RELT, IL31RA, CSF3R, TGFB1, NODAL, INHA, IL23A, CCL7, LEPR, CLCF1, TNFSF13, CCL23, CNTF, OSM, IL36B, CD70, CSF2RB, TGFB2, IL17B, PPBP, LIFR, IL18RAP, CCL1, IL3RA, ACKR3, IL25, CCL26, GDF9, TSLP, CCL21, EDA, CD40, BMP8A, BMP4, IL9R, GHR, IFNW1, CCL20, CCL22, IL2RB, CSF2RA, CSF1, IL20RB, IL12RB1, CCR8, TNFSF4, MSTN, XCR1, XCL2, CCL25, CCL4
